Fibroblast Growth Factor Receptor 3 Interacts with and Activates TGFBeta-Activated Kinase 1 Tyrosine Phosphorylation and NFKB Signaling in Multiple Myeloma and Bladder Cancer
Fibroblast Growth Factor Receptor 3 Interacts with and Activates TGFβ-Activated Kinase 1 Tyrosine Phosphorylation and NFκB Signaling in Multiple Myeloma and Bladder Cancer. Lisa Salazar, et al. PLoS One. 2014;9(1):e86470. PMC3900522, F3

The 13 unique FGFR3 and TAK1 dependent genes () were evaluated by Ingenuity Pathway Analysis (IPA) software, producing a single network (network score of 40) containing major hubs at NFκB and PI3K. IPA molecular shapes include: complex/group (NFκB, PI3K), cytokine/growth factor (IKBKG, SGK1), enzyme (ACSL1, GSTA1, MGAT4A, PDXP, TNFAIP3, UBC), ion channel (SCNNIG), transcriptional regulator (TEAD1, VGLL1), transporter (SLC6A8, SLC15A1, SLC15A2, SLC38A3), and other (ARRB1, BAMBI, DFNA5, FSH, GST Class A, HDGFRP2, Ins1, Insulin, MT2A, PKC(s), PSCA, RPAIN, TRIM31, ZFAND5). IPA Relationships: solid lines indicate direct interaction; dashed lines indicate indirect interaction; filled arrows indicate “acts on”; open arrows indicate “translocates to”; –| indicates “inhibits” and –|▸ indicates “acts on and inhibits. Green/red indicates genes down/up-regulated in the microarray ().

Possible Homo sapiens genes, matched automatically to the figure's text: TEAD1, BAMBI, RPAIN, UBC, PDXP, IKBKG, ACSL1, SCNN1G, TRIM31, ARRB1, ZFAND5, SGK1, SLC15A2, SLC38A3, PSCA, MGAT4A
